Causal activity model. Organism: Homo sapiens.

1. receptor ligand activity, enabled by EFNA1 [PMID 10655584, PMID 19525919]
   input: EPHA2 [PMID 10655584]
   occurs in: focal adhesion [PMID 10655584]
   part of: ephrin receptor signaling pathway (part of negative regulation of cell adhesion mediated by integrin) [PMID 10655584]
   directly positively regulates (+) step 2 (EPHA2 ephrin receptor activity) [PMID 10655584]

2. ephrin receptor activity, enabled by EPHA2 [PMID 10655584, PMID 19525919]
   input: PTPN11 [PMID 10655584]
   occurs in: focal adhesion [PMID 10655584]
   part of: ephrin receptor signaling pathway (part of negative regulation of cell adhesion mediated by integrin) [PMID 10655584]
   directly positively regulates (+) step 3 (PTPN11 non-membrane spanning protein tyrosine phosphatase activity) [PMID 10655584]

3. non-membrane spanning protein tyrosine phosphatase activity, enabled by PTPN11 [PMID 10655584]
   input: PTK2 [PMID 10655584]
   occurs in: focal adhesion [PMID 10655584]
   part of: ephrin receptor signaling pathway (part of negative regulation of cell adhesion mediated by integrin) [PMID 10655584]
   directly negatively regulates (-) step 5 (PTK2 non-membrane spanning protein tyrosine kinase activity) [PMID 10655584]

4. cell adhesion receptor activity, enabled by ITGB1 (part of integrin complex) [PMID 10655584]
   occurs in: focal adhesion [PMID 17158881]
   part of: integrin-mediated signaling pathway (part of cell adhesion mediated by integrin) [PMID 31331973]
   directly positively regulates (+) step 5 (PTK2 non-membrane spanning protein tyrosine kinase activity) [PMID 26436690]

5. non-membrane spanning protein tyrosine kinase activity, enabled by PTK2 [PMID 10655584]
   occurs in: focal adhesion [PMID 10655584]
   part of: positive regulation of cell-cell adhesion mediated by integrin [PMID 10655584]

Gene products: EFNA1, EPHA2, ITGB1, PTK2, PTPN11

Model: Ephrin-A1/EPHA2 negative regulation of cell adhesion mediated by integrin (Human)